WNT1
Type: protein
Organism: Homo sapiens
Identifier: P04628
Protein name: Proto-oncogene Wnt-1

Curated causal relations that act on it:
- FASN (Fatty acid synthase) up-regulates the activity of WNT1 (indirect).
  Evidence (PMID 18838960; Homo sapiens): Overexpression of fatty acid synthase is associated with palmitoylation of Wnt1 and cytoplasmic stabilization of beta-catenin in prostate cancer
- ERG (Transcriptional regulator ERG) increases the expression of WNT1 by transcriptional regulation.
  Evidence (PMID 23913826; Mus musculus, LNCaP cell): Interestingly, our data showed that ERG drastically induced Wnt ligand gene expression.
- SOSTDC1 (Sclerostin domain-containing protein 1) down-regulates the activity of WNT1 (indirect).
  Evidence (PMID 22829579; Mus musculus): Our laboratory identified an almost twofold upregulation of sclerostin domain-containing 1 (Sostdc1; also referred to as WISE, USAG-1, ectodin), a dual Bmp/Wnt inhibitor, in postnatal day (P)1 pancreata from transgenic mice misexpressing hepatocyte nuclear factor (Hnf)6 in islet endocrine cells.
- FRZB (Secreted frizzled-related protein 3) down-regulates WNT1 by binding.
  Evidence (PMID 9326585; Homo sapiens, kidney): We and others demonstrated that fzb-1 blocks wnt-1 and xwnt-8 signaling in xenopus embryos,
- SFRP1 (Secreted frizzled-related protein 1) down-regulates WNT1 by binding.
  Evidence (PMID 10523516; Homo sapiens): Frp inhibits wnt signaling through interactions with wnt and/or formation of nonfunctional complexes with the frizzled receptor. here we demonstrate that frza, a sfrp that is highly expressed in vascular endothelium and a variety of epithelium, specifically binds to wnt-1 protein, but not wnt-5a protein, and modulates wnt-1 signaling.
  Evidence (PMID 10347172; Homo sapiens, T-lymphocyte): Frp inhibits wnt signaling through interactions with wnt and/or formation of nonfunctional complexes with the frizzled receptor. here we demonstrate that frza, a sfrp that is highly expressed in vascular endothelium and a variety of epithelium, specifically binds to wnt-1 protein, but not wnt-5a protein, and modulates wnt-1 signaling.
- hsa-miR-148a-3p (microRNA) represses the expression of WNT1 by post transcriptional regulation.
  Evidence (PMID 33026174; Homo sapiens, CAPAN-2 cell): These findings indicated that miR-148a-3p could inhibit Wnt/β-catenin signalling pathway by directly targeting Wnt1.
- hsa-miR-148a-5p (microRNA) represses the expression of WNT1 by post transcriptional regulation.
  Evidence (PMID 26707142; Homo sapiens, MDA-MB-231 cell): We found that miR-148a could inhibit the migration and invasion of breast cancer cells by directly targeting WNT-1 and inhibiting the activation of Wnt/β-catenin pathway.
- hsa-miR-200b-5p (microRNA) represses the expression of WNT1 by post transcriptional regulation.
  Evidence (PMID 23851184; Homo sapiens, MGC-803 cell): MiR-200b and miR-22 directly targeted Wnt-1 gene and synergistically inhibited Wnt signaling pathway. The miR-200b and miR-22 have putative binding sites in the 3' UTRs of Wnt1.
- hsa-miR-22-5p (microRNA) represses the expression of WNT1 by post transcriptional regulation.
  Evidence (PMID 23851184; Homo sapiens, MGC-803 cell): MiR-200b and miR-22 directly targeted Wnt-1 gene and synergistically inhibited Wnt signaling pathway. The miR-200b and miR-22 have putative binding sites in the 3' UTRs of Wnt1.